Organism: Albidiferax ferrireducens (strain ATCC BAA-621 / DSM 15236 / T118) (Rhodoferax ferrireducens)

Sub-pathway: succinate from succinyl-CoA (ligase route)
Step 1 of 1: Succinate--CoA ligase [ADP-forming] subunit beta, gene sucC (Rfer_3945), UniProt Q21RF9, EC 6.2.1.5
  succinyl-CoA + ADP + phosphate => succinate + ATP + CoA [RHEA:17661]
  succinyl-CoA + GDP + phosphate => GTP + succinate + CoA [RHEA:22120]
  Cofactors: Mg(2+)
  Function: Succinyl-CoA synthetase functions in the citric acid cycle (TCA), coupling the hydrolysis of succinyl-CoA to the synthesis of either ATP or GTP and thus represents the only step of substrate-level phosphorylation in the TCA. The beta subunit provides nucleotide specificity of the enzyme and binds the substrate succinate, while the binding sites for coenzyme A and phosphate are found in the alpha subunit.
  Evidence for the pathway: by sequence model

Pathway: tricarboxylic acid cycle (carbohydrate metabolism) in Albidiferax ferrireducens (strain ATCC BAA-621 / DSM 15236 / T118) (Rhodoferax ferrireducens).
